# intracellular multiplication protein IcmG
KEGG ortholog K12211
Symbol: icmG, dotF

Functional classification:
KEGG Orthology (KO) > Brite Hierarchies > Protein families: signaling and cellular processes > Secretion system
Secretion system > Type IV secretion system > Icm/Dot secretion system protein

Cross-references:
TC: 3.A.7.9.1
